GDPD5, glycerophosphodiester phosphodiesterase domain containing 5 (Macaca mulatta)

Lipid-related gene in the LIPID MAPS Proteome Database (LMP014139). Gene ID 695518. UniProt F7A798.

Alternate names: glycerophosphodiester phosphodiesterase domain containing 5;
Map Location: chromosome:14
GO function: glycerophosphodiester phosphodiesterase activity (IEA)
GO process: cerebral cortex neuron differentiation (IEA); glycerol metabolic process (IEA); lipid metabolic process (IEA); negative regulation of Notch signaling pathway (IEA); neuron projection development (IEA); positive regulation of neuron differentiation (IEA); regulation of timing of cell differentiation (IEA); spinal cord motor neuron differentiation (IEA)
GO component: membrane (IEA)
Domains: Glycerophosphoryl diester phosphodiesterase; PLC-like phosphodiesterase, TIM beta/alpha-barrel domain